# Senega
KEGG drug group DG01067

Members
* D06747  Senega (JP18); Powdered senega (JP18)  <JP>
* D04326  Senega syrup (JP18)  <JP>

Comment
* ATC code: R05CA06
